Reaction: H2O + N-Acetyl-Lys-p-nitrophenylalanyl-Ala-amide <-> N-Acetyl-L-lysine + p-Nitrophenylalanyl-Ala-amide (SABIO-RK)

Penicillium janthinellum: penicillopepsin (EC 3.4.23.20), pepA (P78735). Source: Penicillopepsin-JT2, a recombinant enzyme from Penicillium janthinellum and the contribution of a hydrogen bond in subsite S3 to k(cat) (PMID 10850809).
  H2O + N-Acetyl-Lys-p-nitrophenylalanyl-Ala-amide => N-Acetyl-L-lysine + p-Nitrophenylalanyl-Ala-amide; rate law Michaelis-Menten; recombinant; pH 5, 24.95 °C; Km(N-Acetyl-Lys-p-nitrophenylalanyl-Ala-amide) 0.00059 M, concentration(unknown compound) 0.0005 to 0.3 mg/ml, kcat 0.4 s^-1
  N-Acetyl-Lys-p-nitrophenylalanyl-Ala-amide + H2O => p-Nitrophenylalanyl-Ala-amide + N-Acetyl-L-lysine
  H2O + N-Acetyl-Lys-p-nitrophenylalanyl-Ala-amide => N-Acetyl-L-lysine + p-Nitrophenylalanyl-Ala-amide